# Cyp1a1 (cytochrome P450, family 1, subfamily a, polypeptide 1)

Organism: Mus musculus
Source: PhosphoSitePlus regulatory sites

Modified sites with a known effect (1):
- T35 phosphorylation: WVVRATRtWVPKGLK | function: intracellular localization | note: regulates CYP1A1 mitochondrial trafficking | PMID 16899466

Protein type: Amino Acid Metabolism - tryptophan; Cofactor and Vitamin Metabolism - retinol; EC 1.14.14.1; Oxidoreductase; Xenobiotic Metabolism - metabolism by cytochrome P450
UniProt: P00184
